Unraveling the Potential of miRNAs from CSCs as an Emerging Clinical Tool for Breast Cancer Diagnosis and Prognosis
Unraveling the Potential of miRNAs from CSCs as an Emerging Clinical Tool for Breast Cancer Diagnosis and Prognosis. Raquel Nogueras Pérez, et al. Int J Mol Sci. 2023 Nov;24(21). PMC10647353, F2

Wnt/β-catenin signaling pathway and miRNAs that are involved

Text mining of the figure suggests these Homo sapiens genes: PORCN, CTNNB1, APC, SOX9, HIPK1, SPIN1, SOX2
